Ortholog: levopimaradiene/neoabietadiene/copalyl diphosphate synthase
KEGG ortholog K19571
Symbol: LPS
EC: 4.2.3.32, 4.2.3.132, 5.5.1.12

Reactions catalysed
- Geranylgeranyl diphosphate <=> Copalyl diphosphate (R06298)
- Copalyl diphosphate <=> Levopimaradiene + Diphosphate (R06302)
- Copalyl diphosphate <=> Neoabietadiene + Diphosphate (R06303)
- Copalyl diphosphate <=> Palustradiene + Diphosphate (R06304)

Pathways
- Diterpenoid biosynthesis (map00904)
- Biosynthesis of secondary metabolites (map01110)

Functional classification
- Enzymes > 4. Lyases > 4.2  Carbon-oxygen lyases > 4.2.3  Acting on phosphates > 4.2.3.32  levopimaradiene synthase
- Enzymes > 4. Lyases > 4.2  Carbon-oxygen lyases > 4.2.3  Acting on phosphates > 4.2.3.132  neoabietadiene synthase
- Enzymes > 5. Isomerases > 5.5  Intramolecular lyases > 5.5.1  Intramolecular lyases (only sub-subclass identified to date) > 5.5.1.12  copalyl diphosphate synthase

Cross-references
- GO: 0052678 0050559

References
- Ro DK and Bohlmann J. Diterpene resin acid biosynthesis in loblolly pine (Pinus taeda): functional characterization of abietadiene/levopimaradiene synthase (PtTPS-LAS) cDNA and subcellular targeting of PtTPS-LAS and abietadienol/abietadienal oxidase (PtAO, CYP720B1). Phytochemistry 67:1572-8 (2006) doi:10.1016/j.phytochem.2006.01.011
